Possible Homo sapiens genes, matched automatically to the figure's text: BCAT2, BCAT1

Caption: Schematic catabolic pathway of branched-chain amino acids valine (Val), leucine (Leu), and isoleucine (Ile). MCF, mitochondrial carrier family.
Paper: ENU mutagenesis identifies mice with mitochondrial branched-chain aminotransferase deficiency resembling human maple syrup urine disease. Jer-Yuarn Wu, et al. J Clin Invest. 2004 Feb 1;113(3):434-440. PMC324540, Figure 1
Pathway figure: Schematic catabolic pathway of branched-chain amino acids valine (Val), leucine (Leu), and isoleucine (Ile)
